Organism: Actinobacillus pleuropneumoniae serotype 5b (strain L20)

Sub-pathway: L-tryptophan from chorismate
Step 2 of 5: Anthranilate phosphoribosyltransferase, gene trpD (APL_1165), UniProt A3N1G7, EC 2.4.2.18
  N-(5-phospho-beta-D-ribosyl)anthranilate + diphosphate = 5-phospho-alpha-D-ribose 1-diphosphate + anthranilate [RHEA:11768]
  Cofactors: Mg(2+)
  Function: Catalyzes the transfer of the phosphoribosyl group of 5-phosphorylribose-1-pyrophosphate (PRPP) to anthranilate to yield N-(5'-phosphoribosyl)-anthranilate (PRA).
  Evidence for the pathway: by sequence model
Step 5 of 5: Tryptophan synthase alpha chain, gene trpA (APL_0470), UniProt A3MZI8, EC 4.2.1.20
  (1S,2R)-1-C-(indol-3-yl)glycerol 3-phosphate + L-serine = D-glyceraldehyde 3-phosphate + L-tryptophan + H2O [RHEA:10532]
  Evidence for the pathway: by sequence model
Step 5 of 5: Tryptophan synthase beta chain, gene trpB (APL_0469), UniProt A3MZI7, EC 4.2.1.20
  (1S,2R)-1-C-(indol-3-yl)glycerol 3-phosphate + L-serine = D-glyceraldehyde 3-phosphate + L-tryptophan + H2O [RHEA:10532]
  Cofactors: pyridoxal 5'-phosphate
  Function: The beta subunit is responsible for the synthesis of L-tryptophan from indole and L-serine.
  Evidence for the pathway: by sequence model

Pathway: L-tryptophan biosynthesis (amino-acid biosynthesis) in Actinobacillus pleuropneumoniae serotype 5b (strain L20).
